Pathway figure: Proposed pathway for S1P metabolism and signaling in human gestational tissue
Paper: The sphingosine-1-phosphate pathway is differentially activated in human gestational tissues. Magdaleena Naemi Mbadhi, et al. J Endocr Soc. 2026 May;10(5). PMC13080204, F7
Possible Homo sapiens genes, matched automatically to the figure's text: SPHK1, S1PR3, MT-CO2

Caption: A proposed pathway for S1P metabolism and signaling in human gestational tissue. Sphingosine, primarily in the decidua and myometrium, is converted to S1P via SPHK1. S1P predominantly acts on the myometrium via S1PR3 to induce COX2 and IL8 expression, promoting inflammatory processes associated with labor onset
